Possible Homo sapiens genes, matched automatically to the figure's text: AGA, RAMP2, STAT3, ADM

Caption: H. pylori stimulates gastric epithelial cells to secrete ADM via PI3K–AKT signaling pathway activation in a cagA-dependent manner. Release of ADM induces the differentiation of IFN-γ-producing T cells via the phosphorylation of AKT and STAT3. On the other hand, ADM stimulates macrophages to produce IL-12, which promotes the IFN-γ-producing T-cell responses. Increased ADM and IFN-γ exert a pro-inflammatory effect within the gastric microenvironment, which collectively contributes to gastritis during H. pylori infection.
Paper: Helicobacter pylori-induced adrenomedullin modulates IFN-γ-producing T-cell responses and contributes to gastritis. Hui Kong, et al. Cell Death Dis. 2020 Mar;11(3):189. PMC7078296, F7
Pathway figure: Helicobacter pylori-induced adrenomedullin modulates IFN-Gamma-producing T-cell responses and contributes to gastritis
